Pathway figure: Proposed saxitoxin biosynthetic pathway
Paper: Characterisation of the paralytic shellfish toxin biosynthesis gene clusters in Anabaena circinalis AWQC131C and Aphanizomenon sp. NH-5. Troco K Mihali, et al. BMC Biochem. 2009;10:8-8. PMC2679770, F3
Automatic matches of the figure's words to Homo sapiens gene names (unchecked): ACE, STS, C2

Caption: Proposed saxitoxin biosynthetic pathway. Dotted lines indicate additional but not essential tailoring reactions, dotted box indicates reaction only present in Aph. sp. NH-5. See text for detail. Adopted and modified from [].
